L-histidine biosynthesis in Stenotrophomonas maltophilia (strain K279a)

Class: Amino-acid biosynthesis

Sub-pathway: L-histidine from 5-phospho-alpha-D-ribose 1-diphosphate
Step 1 of 9: ATP phosphoribosyltransferase, gene hisG (Smlt2162), UniProt B2FPL8, EC 2.4.2.17
  1-(5-phospho-beta-D-ribosyl)-ATP + diphosphate = 5-phospho-alpha-D-ribose 1-diphosphate + ATP [RHEA:18473]
  Cofactors: Mg(2+)
  Regulation: Feedback inhibited by histidine.
  Location: Cytoplasm
  Evidence for the pathway: by sequence model
Step 4 of 9: 1-(5-phosphoribosyl)-5-[(5-phosphoribosylamino)methylideneamino] imidazole-4-carboxamide isomerase, gene hisA (Smlt2167), UniProt B2FPM3, EC 5.3.1.16
  1-(5-phospho-beta-D-ribosyl)-5-[(5-phospho-beta-D-ribosylamino)methylideneamino]imidazole-4-carboxamide = 5-[(5-phospho-1-deoxy-D-ribulos-1-ylimino)methylamino]-1-(5-phospho-beta-D-ribosyl)imidazole-4-carboxamide [RHEA:15469]
  Location: Cytoplasm
  Evidence for the pathway: by sequence model
Step 5 of 9: Imidazole glycerol phosphate synthase subunit HisF, gene hisF (Smlt2168), UniProt B2FPM4, EC 4.3.2.10
  5-[(5-phospho-1-deoxy-D-ribulos-1-ylimino)methylamino]-1-(5-phospho-beta-D-ribosyl)imidazole-4-carboxamide + L-glutamine = D-erythro-1-(imidazol-4-yl)glycerol 3-phosphate + 5-amino-1-(5-phospho-beta-D-ribosyl)imidazole-4-carboxamide + L-glutamate + H(+) [RHEA:24793]
  Location: Cytoplasm
  Function: IGPS catalyzes the conversion of PRFAR and glutamine to IGP, AICAR and glutamate. The HisF subunit catalyzes the cyclization activity that produces IGP and AICAR from PRFAR using the ammonia provided by the HisH subunit.
  Evidence for the pathway: by sequence model
Step 6 of 9: Histidine biosynthesis bifunctional protein HisB, gene hisB (Smlt2165), UniProt B2FPM1, EC 3.1.3.15, 4.2.1.19
  D-erythro-1-(imidazol-4-yl)glycerol 3-phosphate = 3-(imidazol-4-yl)-2-oxopropyl phosphate + H2O [RHEA:11040]
  L-histidinol phosphate + H2O = L-histidinol + phosphate [RHEA:14465]
  Cofactors: Mg(2+)
  Location: Cytoplasm
  Evidence for the pathway: by sequence model
Step 7 of 9: Histidinol-phosphate aminotransferase, gene hisC (Smlt2164), UniProt B2FPM0, EC 2.6.1.9
  L-histidinol phosphate + 2-oxoglutarate = 3-(imidazol-4-yl)-2-oxopropyl phosphate + L-glutamate [RHEA:23744]
  Cofactors: pyridoxal 5'-phosphate
  Evidence for the pathway: by sequence model
Step 8 of 9: Histidine biosynthesis bifunctional protein HisB, gene hisB (Smlt2165), UniProt B2FPM1, EC 3.1.3.15, 4.2.1.19
  D-erythro-1-(imidazol-4-yl)glycerol 3-phosphate = 3-(imidazol-4-yl)-2-oxopropyl phosphate + H2O [RHEA:11040]
  L-histidinol phosphate + H2O = L-histidinol + phosphate [RHEA:14465]
  Cofactors: Mg(2+)
  Location: Cytoplasm
  Evidence for the pathway: by sequence model
